Pathway figure: Proposed signaling pathways involved in the SNX9-induced inhibition of ADPKD development
Paper: SNX9 Inhibits Cell Proliferation and Cyst Development in Autosomal Dominant Polycystic Kidney Disease via Activation of the Hippo-YAP Signaling Pathway. Ai-Wen Shen, et al. Front Cell Dev Biol. 2020;8:811. PMC7472854, F7

Caption: Proposed signaling pathways involved in the SNX9-induced inhibition of ADPKD development. SNX9 interacted directly with YAP, which increased the LATS1-mediated phosphorylation of YAP, leading to the cytoplasmic retention of YAP and the decreased transcriptional activity of the YAP/TEAD4 complex, and, consequently, inhibited the expression of Hippo target genes and ADPKD development.
